ERCC3
Organism: Homo sapiens

Complexes listed under this subunit:
1. ERCC2, ERCC3 [KEGG-MEDICUS]
2. ERCC3, GTF2E1, GTF2H5, GTF2H4 [PDB; PDB:7nvv]
3. ERCC2, ERCC3, XPA, GTF2H2, GTF2H3, GTF2H5, GTF2H4 [PDB; PDB:6ro4]
4. ERCC2, ERCC3, GTF2H1, GTF2H2, GTF2H3, GTF2H5, GTF2H4 [KEGG-MEDICUS]
5. ERCC2, ERCC3, GTF2H2, GTF2H3, GTF2H5, GTF2H4 [PDB; PDB:5of4, PDB:5ivw]
6. ERCC2, ERCC3, XPA, GTF2H1, GTF2H2, GTF2H3, GTF2H5, GTF2H4 [PDB; PDB:7ad8]
7. ERCC2, ERCC3, GTF2H1, MNAT1, GTF2H2, GTF2H3, GTF2H5, GTF2H4 [PDB; PDB:6o9m, PDB:6nmi]
8. ERCC2, ERCC3, XPA, GTF2H1, XPC, GTF2H2, GTF2H3, GTF2H5, GTF2H4 [PDB; PDB:8eby, PDB:8ebu]
9. ERCC2, ERCC3, GTF2E1, GTF2H1, MNAT1, GTF2H2, GTF2H3, GTF2H5, GTF2H4 [PDB; PDB:7nvx, PDB:7nvw]
10. ERCC2, ERCC3, XPA, GTF2H1, CETN2, XPC, GTF2H2, GTF2H3, GTF2H5, GTF2H4 [PDB; PDB:8ebt, PDB:8ebx]
11. ERCC2, ERCC3, GTF2H1, CETN2, RAD23B, XPC, GTF2H2, GTF2H3, GTF2H5, GTF2H4 [PDB; PDB:8ebs, PDB:8ebv, PDB:8ebw]
12. TFIIH transcription factor core complex: ERCC3, GTF2H1, GTF2H2, GTF2H3, GTF2H4 [CORUM, Compleat; PMID 9118947]
13. TFIIH: ERCC2, ERCC3, GTF2H1, CDK7, CCNH, MNAT1, GTF2H2, GTF2H3, GTF2H2C, GTF2H5, GTF2H4 [Compleat, SIGNOR, hu.MAP3; PMID 15220919]
14. nucleotide-excision repair factor 3 complex: ERCC2, ERCC3, ERCC5, GTF2H1, GTF2H2, GTF2H3, GTF2H2C, GTF2H4 [Compleat; PMID 8855246]
15. TFIIH transcription factor complex (ERCC2, ERCC3, GTF2H1, CDK7, CCNH, GTF2H2): ERCC2, ERCC3, GTF2H1, CDK7, CCNH, GTF2H2 [Compleat; PMID 12820975]
16. TFIIH transcription factor complex: ERCC2, ERCC3, GTF2H1, CDK7, CCNH, MNAT1, GTF2H2, GTF2H3, GTF2H4 [CORUM, Compleat, Havugimana2012; PMID 9852112, 9118947]
17. holo TFIIH complex: ERCC2, ERCC3, ERCC5, GTF2H1, CDK7, CCNH, MNAT1, GTF2H2, GTF2H3, GTF2H4, MMS19 [Compleat; PMID 7663514, 8692842, 9852112, 11259578, 11279242]
18. TFIIH transcription factor complex: ERCC2, ERCC3, GTF2H1, CDK7, CCNH, MNAT1, GTF2H2, GTF2H3, GTF2H5, GTF2H4 [CORUM, Compleat, ComplexPortal; PMID 15220921, 7533895, 9118947, 8692842, 14755292, 1529339, 22572993, 27193682, 8194529, 33211877, 8152490; PDB:5ivw, PDB:6XBZ]